# Antifungal lectin AMML (UniProt P85004, HMDBP13007)

Organism: Astragalus mongholicus
Specific function: Lectin that binds strongly to galactose, lactose, D-raffinose, L-rhamnose and cellobiose, and less strongly to D-glucose, D-xylose and L-arabinose. Does not bind D-galacturonic acid, D-fructose, D-mannose, D-ribose, L-sorbose, maltose and sucrose. Has hemagglutinating activity towards human type O and rabbit erythrocytes. Has strong antifungal activity against B.cinera with an IC(50) value of 1.2 uM, and weaker antifungal activity against D.turcia, F.oxysporum and Colletorichum sp. Lacks antifungal activity against F.oxysporum and M.arachidicola.

## Gene Ontology
Biological process: killing of cells of other organism; defense response to fungus
Molecular function: galactose binding; glucose binding

## References
PMID 16140255